Organism: multiple species (generic pathway)

Steps (the source gives no order; links and order are inferred where one step's product is used by another):

Step 1: State transition
Equation: ketoglutarate + 4-aminobutyrate → succinate semialdehyde + glutamate
Catalysed by: 4-aminobutyrate aminotransferase
Where:
  4-aminobutyrate aminotransferase: family of Homo sapiens ABAT; Anopheles gambiae 1270119; Aspergillus nidulans FGSC A4 gatA; Bacillus subtilis subsp. subtilis str. 168 gabT; Bos taurus ABAT; Caenorhabditis elegans gta-1; Canis lupus familiaris ABAT; Drosophila melanogaster Gabat; Escherichia coli K-12 puuE, gabT; Mus musculus Abat; Mycobacterium tuberculosis H37Rv gabT; Mycosarcoma maydis GATA; Pan troglodytes ABAT; Pseudomonas aeruginosa PAO1 davT; Pyrobaculum aerophilum str. IM2 PAE1799; Rattus norvegicus Abat; Saccharolobus solfataricus P2 gabT-2; Saccharomyces cerevisiae S288C UGA1; Schizosaccharomyces pombe 972h- uga1; Streptomyces coelicolor A3(2) gabT
Followed by: step 2

Step 2: State transition
Equation: succinate semialdehyde + H2O + NADP → NADPH + succinate
Catalysed by: Succinate semi-aldehyde dehydrogenase

Members (1): ABAT

Pathway: Aminobutyrate degradation
PANTHER Pathway P02726

The degradation of aminobutyrate to succinate which can enter the TCA cycle for energy production.
Website=www.biocyc.org/Ecoli/Pathways/
Reference: Voet and Voet (textbook) Biochemistry